# Targets of YAP5 (part 1 of 2)

Organism: Saccharomyces cerevisiae S288C
Source: Saccharomyces Genome Database

Activated targets (238):
- AI1 (Q0050), intron-encoded reverse transcriptase aI1: microarray RNA expression level, cellular response to iron ion
- ATP8 (Q0080), F1F0 ATP synthase subunit 8: microarray RNA expression level, cellular response to iron ion
- BI4 (Q0120), intron-encoded RNA maturase bI4: microarray RNA expression level, cellular response to iron ion
- GDH3 (YAL062W), glutamate dehydrogenase (NADP(+)) GDH3: microarray RNA expression level, cellular response to iron ion
- TDA8 (YAL064C-A), Tda8p: microarray RNA expression level, cellular response to iron ion
- SEO1 (YAL067C), putative permease SEO1: microarray RNA expression level, cellular response to iron ion
- YAR066W, uncharacterized protein: microarray RNA expression level, cellular response to iron ion
- FUI1 (YBL042C), uridine permease: microarray RNA expression level, cellular response to iron ion
- IAI11 (YBL059W), Iai11p: microarray RNA expression level, cellular response to iron ion
- AAR2 (YBL074C), U5 snRNP complex subunit AAR2: microarray RNA expression level, cellular response to iron ion
- PET112 (YBL080C), glutamyl-tRNA(Gln) amidotransferase subunit PET112: microarray RNA expression level, cellular response to iron ion
- TEL1 (YBL088C), DNA-binding protein kinase TEL1: microarray RNA expression level, cellular response to iron ion
- BRN1 (YBL097W), condensin subunit BRN1: microarray RNA expression level, cellular response to iron ion
- RTG3 (YBL103C), Rtg3p: microarray RNA expression level, cellular response to iron ion
- FLR1 (YBR008C), Flr1p: microarray RNA expression level, cellular response to iron ion
- YBR032W, uncharacterized protein: microarray RNA expression level, cellular response to iron ion
- EDS1 (YBR033W), Eds1p: microarray RNA expression level, cellular response to iron ion
- CST26 (YBR042C), putative acyltransferase: microarray RNA expression level, cellular response to iron ion
- TSC3 (YBR058C-A), Tsc3p: microarray RNA expression level, cellular response to iron ion
- ORC2 (YBR060C), origin recognition complex subunit 2: microarray RNA expression level, cellular response to iron ion
- ECM8 (YBR076W), Ecm8p: microarray RNA expression level, cellular response to iron ion
- SEC18 (YBR080C), AAA family ATPase SEC18: microarray RNA expression level, cellular response to iron ion
- MMS4 (YBR098W), Mms4p: microarray RNA expression level, cellular response to iron ion
- FES1 (YBR101C), Hsp70 nucleotide exchange factor FES1: microarray RNA expression level, cellular response to iron ion
- IML3 (YBR107C), Iml3p: microarray RNA expression level, cellular response to iron ion
- TBS1 (YBR150C), Tbs1p: microarray RNA expression level, cellular response to iron ion
- PCH2 (YBR186W), Pch2p: microarray RNA expression level, cellular response to iron ion
- HPC2 (YBR215W), Hpc2p: microarray RNA expression level, cellular response to iron ion
- THI2 (YBR240C), Thi2p: microarray RNA expression level, cellular response to iron ion
- FYV5 (YCL058C), Fyv5p: microarray RNA expression level, cellular response to iron ion
- ADY2 (YCR010C), Ady2p: microarray RNA expression level, cellular response to iron ion
- MAK32 (YCR019W), Mak32p: microarray RNA expression level, cellular response to iron ion
- PER1 (YCR044C), Per1p: microarray RNA expression level, cellular response to iron ion
- TVS1 (YCR061W), Tvs1p: microarray RNA expression level, cellular response to iron ion
- SOL2 (YCR073W-A), Sol2p: microarray RNA expression level, cellular response to iron ion
- APC11 (YDL008W), anaphase promoting complex subunit 11: microarray RNA expression level, cellular response to iron ion
- PRR2 (YDL214C), serine/threonine protein kinase PRR2: microarray RNA expression level, cellular response to iron ion
- LRG1 (YDL240W), GTPase-activating protein LRG1: microarray RNA expression level, cellular response to iron ion
- MLG1 (YDR018C), putative acyltransferase: chromatin immunoprecipitation-chip, cellular response to heat; microarray RNA expression level, cellular response to iron ion
- DOS2 (YDR068W), Dos2p: microarray RNA expression level, cellular response to iron ion
- DOA4 (YDR069C), ubiquitin-specific protease DOA4: microarray RNA expression level, cellular response to iron ion
- ALT2 (YDR111C), alanine transaminase ALT2: microarray RNA expression level, cellular response to iron ion
- CDC37 (YDR168W), Hsp90 co-chaperone CDC37: microarray RNA expression level, cellular response to iron ion
- YDR170W-A, gag protein: microarray RNA expression level, cellular response to iron ion
- CDC1 (YDR182W), putative lipid phosphatase CDC1: microarray RNA expression level, cellular response to iron ion
- MSC2 (YDR205W), metal cation transporter MSC2: microarray RNA expression level, cellular response to iron ion
- YDR210C-C, gag protein: microarray RNA expression level, cellular response to iron ion
- YDR210W-A, gag protein: microarray RNA expression level, cellular response to iron ion
- YDR261C-C, gag protein: microarray RNA expression level, cellular response to iron ion
- AKR1 (YDR264C), palmitoyltransferase AKR1: microarray RNA expression level, cellular response to iron ion
- INM2 (YDR287W), inositol monophosphate 1-phosphatase INM2: microarray RNA expression level, cellular response to iron ion
- COI1 (YDR381C-A), Coi1p: microarray RNA expression level, cellular response to iron ion
- MUS81 (YDR386W), Mus81p: microarray RNA expression level, cellular response to iron ion
- DIT1 (YDR403W), Dit1p: microarray RNA expression level, cellular response to iron ion
- PDR15 (YDR406W), ATP-binding cassette multidrug transporter PDR15: chromatin immunoprecipitation-chip, cellular response to heat; microarray RNA expression level, cellular response to iron ion
- SNX41 (YDR425W), Snx41p: microarray RNA expression level, cellular response to iron ion
- ECM11 (YDR446W), Ecm11p: microarray RNA expression level, cellular response to iron ion
- JIP4 (YDR475C), Jip4p: microarray RNA expression level, cellular response to iron ion
- PKH1 (YDR490C), serine/threonine protein kinase PKH1: microarray RNA expression level, cellular response to iron ion
- YEL008W, uncharacterized protein: microarray RNA expression level, cellular response to iron ion
- MMS21 (YEL019C), SUMO ligase MMS21: microarray RNA expression level, cellular response to iron ion
- TMA20 (YER007C-A), translation machinery-associated protein 20: microarray RNA expression level, cellular response to iron ion
- SPC25 (YER018C), kinetochore-associated Ndc80 complex subunit SPC25: microarray RNA expression level, cellular response to iron ion
- NUP157 (YER105C), Nup157p: microarray RNA expression level, cellular response to iron ion
- MAM1 (YER106W), Mam1p: microarray RNA expression level, cellular response to iron ion
- SWI4 (YER111C), SBF complex DNA-binding subunit SWI4: microarray RNA expression level, cellular response to iron ion
- SLX8 (YER116C), SUMO-targeted ubiquitin ligase complex subunit SLX8: microarray RNA expression level, cellular response to iron ion
- SHO1 (YER118C), osmosensor SHO1: microarray RNA expression level, cellular response to iron ion
- AVT6 (YER119C), aspartate/glutamate transporter: microarray RNA expression level, cellular response to iron ion
- GRX4 (YER174C), monothiol glutaredoxin GRX4: microarray RNA expression level, cellular response to iron ion
- HXT10 (YFL011W), hexose transporter HXT10: microarray RNA expression level, cellular response to iron ion
- HSP12 (YFL014W), lipid-binding protein HSP12: microarray RNA expression level, cellular response to iron ion
- MDJ1 (YFL016C), Mdj1p: microarray RNA expression level, cellular response to iron ion
- HAC1 (YFL031W), transcription factor HAC1: microarray RNA expression level, cellular response to iron ion
- YFL067W, uncharacterized protein: microarray RNA expression level, cellular response to iron ion
- YPI1 (YFR003C), type 1 protein phosphatase-activating protein YPI1: microarray RNA expression level, cellular response to iron ion
- SAD1 (YFR005C), mRNA splicing protein SAD1: microarray RNA expression level, cellular response to iron ion
- PES4 (YFR023W), Pes4p: microarray RNA expression level, cellular response to iron ion
- ECO1 (YFR027W), Eco1p: microarray RNA expression level, cellular response to iron ion
- MIG1 (YGL035C), transcription factor MIG1: microarray RNA expression level, cellular response to iron ion
- DST1 (YGL043W), transcription elongation factor DST1: microarray RNA expression level, cellular response to iron ion
- OLE1 (YGL055W), stearoyl-CoA 9-desaturase: microarray RNA expression level, cellular response to iron ion
- RMD9 (YGL107C), Rmd9p: microarray RNA expression level, cellular response to iron ion
- SLD3 (YGL113W), Sld3p: microarray RNA expression level, cellular response to iron ion
- ARO5 (YGL117W), Aro5p: microarray RNA expression level, cellular response to iron ion
- YGL185C, putative hydroxyacid dehydrogenase: microarray RNA expression level, cellular response to iron ion
- POX1 (YGL205W), acyl-CoA oxidase: microarray RNA expression level, cellular response to iron ion
- SIP2 (YGL208W), Sip2p: microarray RNA expression level, cellular response to iron ion
- MTC3 (YGL226W), Mtc3p: microarray RNA expression level, cellular response to iron ion
- ADH4 (YGL256W), alcohol dehydrogenase ADH4: microarray RNA expression level, cellular response to iron ion
- YGL258W-A, uncharacterized protein: microarray RNA expression level, cellular response to iron ion
- SEC9 (YGR009C), Sec9p: microarray RNA expression level, cellular response to iron ion
- YGR035C, uncharacterized protein: microarray RNA expression level, cellular response to iron ion
- PDC6 (YGR087C), indolepyruvate decarboxylase 6: microarray RNA expression level, cellular response to iron ion
- ASK10 (YGR097W), Ask10p: microarray RNA expression level, cellular response to iron ion
- YGR126W, uncharacterized protein: microarray RNA expression level, cellular response to iron ion
- TPO2 (YGR138C), spermine transporter: microarray RNA expression level, cellular response to iron ion
- GTO1 (YGR154C), omega-class glutathione transferase: microarray RNA expression level, cellular response to iron ion
- PEX35 (YGR168C), Pex35p: microarray RNA expression level, cellular response to iron ion
- RSM27 (YGR215W), mitochondrial 37S ribosomal protein mS33 RSM27: microarray RNA expression level, cellular response to iron ion
- CBP2 (YHL038C), Cbp2p: microarray RNA expression level, cellular response to iron ion
- PXP3 (YHL045W), Pxp3p: microarray RNA expression level, cellular response to iron ion
- DIA4 (YHR011W), putative serine--tRNA ligase DIA4: microarray RNA expression level, cellular response to iron ion
- GIC1 (YHR061C), Gic1p: microarray RNA expression level, cellular response to iron ion
- YHR078W, uncharacterized protein: microarray RNA expression level, cellular response to iron ion
- YHR112C, putative cystathionine beta-lyase: microarray RNA expression level, cellular response to iron ion
- ANS1 (YHR126C), Ans1p: microarray RNA expression level, cellular response to iron ion
- YHR131C, uncharacterized protein: microarray RNA expression level, cellular response to iron ion
- PEX18 (YHR160C), Pex18p: microarray RNA expression level, cellular response to iron ion
- ROF1 (YHR177W), Rof1p: microarray RNA expression level, cellular response to iron ion
- SSM4 (YIL030C), E3 ubiquitin-protein ligase SSM4: microarray RNA expression level, cellular response to iron ion
- PRM2 (YIL037C), pheromone-regulated protein PRM2: microarray RNA expression level, cellular response to iron ion
- PCI8 (YIL071C), Pci8p: chromatin immunoprecipitation-chip, cellular response to heat; microarray RNA expression level, cellular response to iron ion
- SPO22 (YIL073C), Spo22p: microarray RNA expression level, cellular response to iron ion
- YIL082W-A, gag-pol fusion protein: microarray RNA expression level, cellular response to iron ion
- ICE2 (YIL090W), Ice2p: microarray RNA expression level, cellular response to iron ion
- BMT5 (YIL096C), 25S rRNA (uracil2634-N3)-methyltransferase: microarray RNA expression level, cellular response to iron ion
- SDP1 (YIL113W), mitogen-activated protein kinase tyrosine protein phosphatase SDP1: microarray RNA expression level, cellular response to iron ion
- POR2 (YIL114C), putative porin POR2: microarray RNA expression level, cellular response to iron ion
- NDC80 (YIL144W), kinetochore-associated Ndc80 complex subunit NDC80: microarray RNA expression level, cellular response to iron ion
- MND2 (YIR025W), Mnd2p: microarray RNA expression level, cellular response to iron ion
- LOH1 (YJL038C), Loh1p: microarray RNA expression level, cellular response to iron ion
- SDH9 (YJL045W), succinate dehydrogenase SDH9: microarray RNA expression level, cellular response to iron ion
- LOG1 (YJL055W), Log1p: microarray RNA expression level, cellular response to iron ion
- PRY3 (YJL078C), Pry3p: microarray RNA expression level, cellular response to iron ion
- GWT1 (YJL091C), glucosaminyl-phosphotidylinositol O-acyltransferase: microarray RNA expression level, cellular response to iron ion
- SET4 (YJL105W), Set4p: microarray RNA expression level, cellular response to iron ion
- IME2 (YJL106W), protein kinase IME2: microarray RNA expression level, cellular response to iron ion
- YJL114W, gag protein: microarray RNA expression level, cellular response to iron ion
- AIM23 (YJL131C), Aim23p: microarray RNA expression level, cellular response to iron ion
- YJL132W, uncharacterized protein: microarray RNA expression level, cellular response to iron ion
- ROQ1 (YJL144W), Roq1p: microarray RNA expression level, cellular response to iron ion
- INO1 (YJL153C), inositol-3-phosphate synthase INO1: microarray RNA expression level, cellular response to iron ion
- ASG7 (YJL170C), Asg7p: microarray RNA expression level, cellular response to iron ion
- PRP21 (YJL203W), Prp21p: microarray RNA expression level, cellular response to iron ion
- YJL218W, acetyltransferase: microarray RNA expression level, cellular response to iron ion
- APL1 (YJR005W), Apl1p: microarray RNA expression level, cellular response to iron ion
- NTA1 (YJR062C), amidase: microarray RNA expression level, cellular response to iron ion
- ABM1 (YJR108W), Abm1p: microarray RNA expression level, cellular response to iron ion
- DMO1 (YJR120W), Dmo1p: microarray RNA expression level, cellular response to iron ion
- MIF2 (YKL089W), Mif2p: microarray RNA expression level, cellular response to iron ion
- YJU2 (YKL095W), mRNA splicing protein YJU2: chromatin immunoprecipitation-chip, cellular response to heat; microarray RNA expression level, cellular response to iron ion
- RMA1 (YKL132C), putative tetrahydrofolate synthase: microarray RNA expression level, cellular response to iron ion
- NNK1 (YKL171W), protein kinase NNK1: microarray RNA expression level, cellular response to iron ion
- PAP1 (YKR002W), polynucleotide adenylyltransferase PAP1: chromatin immunoprecipitation-chip, cellular response to heat; microarray RNA expression level, cellular response to iron ion
- ALY1 (YKR021W), Aly1p: microarray RNA expression level, cellular response to iron ion
- UTP30 (YKR060W), Utp30p: microarray RNA expression level, cellular response to iron ion
- RNP1 (YLL046C), Rnp1p: microarray RNA expression level, cellular response to iron ion
- AQY2 (YLL052C), Aqy2p: microarray RNA expression level, cellular response to iron ion
- PET309 (YLR067C), Pet309p: microarray RNA expression level, cellular response to iron ion
- SIC1 (YLR079W), cyclin-dependent protein serine/threonine kinase inhibiting protein SIC1: microarray RNA expression level, cellular response to iron ion
- CDC45 (YLR103C), DNA replication initiation factor CDC45: microarray RNA expression level, cellular response to iron ion
- SLX4 (YLR135W), Slx4p: microarray RNA expression level, cellular response to iron ion
- YLR161W, uncharacterized protein: microarray RNA expression level, cellular response to iron ion
- YLR162W, uncharacterized protein: microarray RNA expression level, cellular response to iron ion
- MMR1 (YLR190W), Mmr1p: microarray RNA expression level, cellular response to iron ion
- COQ9 (YLR201C), ubiquinone biosynthesis protein COQ9: microarray RNA expression level, cellular response to iron ion
- TUB4 (YLR212C), gamma-tubulin: microarray RNA expression level, cellular response to iron ion
- CCC1 (YLR220W), Ccc1p: microarray RNA expression level, cellular response to iron ion
- IRC20 (YLR247C), E3 ubiquitin-protein ligase IRC20: microarray RNA expression level, cellular response to iron ion
- RSO55 (YLR281C), Rso55p: microarray RNA expression level, cellular response to iron ion
- GUF1 (YLR289W), GTPase GUF1: microarray RNA expression level, cellular response to iron ion
- REC102 (YLR329W), Rec102p: microarray RNA expression level, cellular response to iron ion
- CIS1 (YLR346C), Cis1p: microarray RNA expression level, cellular response to iron ion
- NMD4 (YLR363C), Nmd4p: microarray RNA expression level, cellular response to iron ion
- RIF2 (YLR453C), Rif2p: microarray RNA expression level, cellular response to iron ion
- MFT1 (YML062C), Mft1p: microarray RNA expression level, cellular response to iron ion
- MDM1 (YML104C), Mdm1p: microarray RNA expression level, cellular response to iron ion
- COX14 (YML129C), Cox14p: microarray RNA expression level, cellular response to iron ion
- YML131W, uncharacterized protein: microarray RNA expression level, cellular response to iron ion
- PEX9 (YMR018W), Pex9p: microarray RNA expression level, cellular response to iron ion
- CSI1 (YMR025W), Csi1p: microarray RNA expression level, cellular response to iron ion
- FET3 (YMR058W), ferroxidase FET3: chromatin immunoprecipitation-chip, cellular response to heat; microarray RNA expression level, cellular response to iron ion
- YMR084W, putative glutamine--fructose-6-phosphate transaminase: microarray RNA expression level, cellular response to iron ion
- SRT1 (YMR101C), ditrans,polycis-polyprenyl diphosphate synthase: microarray RNA expression level, cellular response to iron ion
- SPG4 (YMR107W), Spg4p: microarray RNA expression level, cellular response to iron ion
- ASI1 (YMR119W), putative ubiquitin-protein ligase ASI1: microarray RNA expression level, cellular response to iron ion
- SIP5 (YMR140W), Sip5p: microarray RNA expression level, cellular response to iron ion
- YMR265C, uncharacterized protein: microarray RNA expression level, cellular response to iron ion
- URA10 (YMR271C), orotate phosphoribosyltransferase URA10: microarray RNA expression level, cellular response to iron ion
- YMR317W, uncharacterized protein: microarray RNA expression level, cellular response to iron ion
- COG5 (YNL051W), Golgi transport complex subunit COG5: microarray RNA expression level, cellular response to iron ion
- SWS2 (YNL081C), mitochondrial 37S ribosomal protein uS13m SWS2: microarray RNA expression level, cellular response to iron ion
- YNL095C, uncharacterized protein: microarray RNA expression level, cellular response to iron ion
- KAR1 (YNL188W), Kar1p: microarray RNA expression level, cellular response to iron ion
- YNL194C, uncharacterized protein: microarray RNA expression level, cellular response to iron ion
- YNL195C, uncharacterized protein: microarray RNA expression level, cellular response to iron ion
- ELA1 (YNL230C), elongin A: microarray RNA expression level, cellular response to iron ion
- TEX1 (YNL253W), Tex1p: microarray RNA expression level, cellular response to iron ion
- POP3 (YNL282W), Pop3p: microarray RNA expression level, cellular response to iron ion
- MRX6 (YNL295W), Mrx6p: microarray RNA expression level, cellular response to iron ion
- HXT14 (YNL318C), Hxt14p: microarray RNA expression level, cellular response to iron ion
- ATP23 (YNR020C), putative metalloprotease: microarray RNA expression level, cellular response to iron ion
- MNT4 (YNR059W), putative alpha-1,3-mannosyltransferase: microarray RNA expression level, cellular response to iron ion
- HRD1 (YOL013C), E3 ubiquitin-protein ligase HRD1: microarray RNA expression level, cellular response to iron ion
- YOL013W-A: microarray RNA expression level, cellular response to iron ion
- ESC8 (YOL017W), Esc8p: chromatin immunoprecipitation-chip, cellular response to heat; microarray RNA expression level, cellular response to iron ion
- NGL1 (YOL042W), RNA exonuclease: microarray RNA expression level, cellular response to iron ion
- ARG1 (YOL058W), argininosuccinate synthase: microarray RNA expression level, cellular response to iron ion
- YOL103W-A, gag protein: microarray RNA expression level, cellular response to iron ion
- PPM2 (YOL141W), tRNA methyltransferase PPM2: microarray RNA expression level, cellular response to iron ion
- FRE7 (YOL152W), putative ferric-chelate reductase: microarray RNA expression level, cellular response to iron ion
- BDS1 (YOL164W), sulfuric ester hydrolase: microarray RNA expression level, cellular response to iron ion
- TIR4 (YOR009W), Tir4p: microarray RNA expression level, cellular response to iron ion
- YOR019W, uncharacterized protein: microarray RNA expression level, cellular response to iron ion
- VAM10 (YOR068C), Vam10p: microarray RNA expression level, cellular response to iron ion
- SKI7 (YOR076C), Ski7p: microarray RNA expression level, cellular response to iron ion
- BAG7 (YOR134W), GTPase-activating protein BAG7: microarray RNA expression level, cellular response to iron ion
- MPC54 (YOR177C), Mpc54p: microarray RNA expression level, cellular response to iron ion
- GAC1 (YOR178C), protein phosphatase regulator GAC1: microarray RNA expression level, cellular response to iron ion
- SLK19 (YOR195W), Slk19p: microarray RNA expression level, cellular response to iron ion
- OSW1 (YOR255W), Osw1p: microarray RNA expression level, cellular response to iron ion
- TPO4 (YOR273C), Tpo4p: microarray RNA expression level, cellular response to iron ion
- TIM18 (YOR297C), Tim18p: microarray RNA expression level, cellular response to iron ion
- CIN1 (YOR349W), Cin1p: microarray RNA expression level, cellular response to iron ion
- HAP5 (YOR358W), Hap5p: microarray RNA expression level, cellular response to iron ion
- PHR1 (YOR386W), deoxyribodipyrimidine photo-lyase PHR1: microarray RNA expression level, cellular response to iron ion
- SMA1 (YPL027W), Sma1p: microarray RNA expression level, cellular response to iron ion
- SRL4 (YPL033C), Srl4p: microarray RNA expression level, cellular response to iron ion
- DIG1 (YPL049C), Dig1p: microarray RNA expression level, cellular response to iron ion
- YTA6 (YPL074W), putative AAA family ATPase YTA6: microarray RNA expression level, cellular response to iron ion
- YPL077C, uncharacterized protein: microarray RNA expression level, cellular response to iron ion
- MEI5 (YPL121C), Mei5p: microarray RNA expression level, cellular response to iron ion
- PPT2 (YPL148C), holo-: microarray RNA expression level, cellular response to iron ion
- BEM4 (YPL161C), Bem4p: microarray RNA expression level, cellular response to iron ion
- SET6 (YPL165C), Set6p: microarray RNA expression level, cellular response to iron ion
- PRM3 (YPL192C), pheromone-regulated protein PRM3: microarray RNA expression level, cellular response to iron ion
- YPL205C: microarray RNA expression level, cellular response to iron ion
- TYW1 (YPL207W), putative tRNA 4-demethylwyosine synthase: microarray RNA expression level, cellular response to iron ion
- CUB1 (YPL260W), Cub1p: microarray RNA expression level, cellular response to iron ion
- DIP5 (YPL265W), dicarboxylic amino acid permease: microarray RNA expression level, cellular response to iron ion
- PLC1 (YPL268W), phosphatidylinositol phospholipase C: microarray RNA expression level, cellular response to iron ion
- HSP32 (YPL280W), glutathione-independent methylglyoxalase family protein: microarray RNA expression level, cellular response to iron ion
- PUF2 (YPR042C), Puf2p: microarray RNA expression level, cellular response to iron ion
- NOT5 (YPR072W), CCR4-NOT core subunit NOT5: microarray RNA expression level, cellular response to iron ion

Regulator gene: YIR018W, Yap5p
